MNXR162076: Phospholipid: diacylglycerol acyltransferase (16:0/16:0/16:0)

Reaction: 1-14:0-2-lysophosphatidylcholine (MNXM1091648) + Triacylglycerol (16:0/16:0/16:0) (MNXM1094173) = Phosphatidylcholine(14:0/16:0) (MNXM1093703) + 1,2-dihexadecanoyl-sn-glycerol (MNXM3132)
Not balanced or not checked.

The same reaction in each source database:
- BiGG PLDAGAT_PALM_PALM_PALM_PC_1_c (Phospholipid: diacylglycerol acyltransferase (16:0/16:0/16:0)): 1-14:0-2-lysophosphatidylcholine + Triacylglycerol (16:0/16:0/16:0) = 1,2-Diacyl-sn-glycerol (dihexadecanoyl, n-C16:0) + Phosphatidylcholine(14:0/16:0)
